Thermodynamics of the reactions of aconitate hydratase (EC 4.2.1.3), NIST TECRDB

isocitrate(aq) = citrate(aq)
  England P.J.; Denton R.M.; Randle P.J.; Biochem. J.; 105 32c (1967). Method: spectrophotometry. Buffer: triethanolamine (0.1 mol dm-3) + HCl.
  - K' 18, T 310.15 K, pH 7.3, pMg 2.96, rating B
  - K' 25, T 310.15 K, pH 7.3, pMg 2.8, rating B
  - K' 33, T 310.15 K, pH 7.3, pMg 2.3, rating B
  - K' 11, T 310.15 K, pH 7.3, rating B
  - K' 25, T 310.15 K, pH 7.3, rating B
  - K' 26, T 310.15 K, pH 7.3, rating B
  - K' 30, T 310.15 K, pH 7.3, rating B
  - K' 35, T 310.15 K, pH 7.3, pMg 2.68, rating B
  - K' 14, T 310.15 K, pH 7.3, pMg 3.19, rating B
  - K' 15, T 310.15 K, pH 7.3, rating B
  - K' 19, T 310.15 K, pH 7.3, rating B
  - K' 28, T 310.15 K, pH 7.3, pMg 1.3, rating B
  - K' 7.5, T 310.15 K, pH 7.3, rating B
  - K' 17, T 310.15 K, pH 7.3, rating B
  - K' 35, T 310.15 K, pH 7.3, pMg 2.51, rating B
isocitrate(aq) = citrate(aq)
  Thomson J.F.; Nance S.L.; Bush K.J.; Szczepanik P.A.; Arch. Biochem. Biophys.; 117 65 (1966). Method: spectrophotometry. Buffer: Tris (0.033 mol dm-3) + HCl.
  - K' 11.8, T 298.15 K, pH 7.4, rating C
isocitrate(aq) = citrate(aq)
  Veloso D.; Guynn R.W.; Oskarsson M.; Veech R.L.; J. Biol. Chem.; 248 4811 (1973). Method: enzymatic assay and fluorimetry. Buffer: phosphate.
  - K' 9.89, T 311.15 K, pH 7.07, rating A
  - K' 9.92, T 311.15 K, pH 7.07, pMg 5.05, rating A
  - K' 11, T 311.15 K, pH 7.07, pMg 4.03, rating A
  - K' 16.1, T 311.15 K, pH 7.07, pMg 3.15, rating A
  - K' 28.8, T 311.15 K, pH 7.07, pMg 2.64, rating A
  - K' 47, T 311.15 K, pH 7.07, pMg 2.16, rating A
  - K' 9.51, T 311.15 K, pH 6.64, rating A
  - K' 10.3, T 311.15 K, pH 6.64, pMg 4.33, rating A
  - K' 29.5, T 311.15 K, pH 6.64, pMg 2.64, rating A
  - K' 46, T 311.15 K, pH 6.64, pMg 2.16, rating A
  - K' 13.9, T 311.15 K, pH 7.07, pMg 3.33, rating A
  - K' 52.3, T 311.15 K, pH 7.07, pMg 2, rating A
  - K' 14.8, T 311.15 K, pH 7.45, pMg 3.15, rating A
  - K' 15.8, T 311.15 K, pH 6.64, pMg 3.15, rating A
  - K' 27.6, T 311.15 K, pH 7.45, pMg 2.64, rating A
  - K' 46, T 311.15 K, pH 7.07, pMg 2.07, rating A
  - K' 9.48, T 311.15 K, pH 7.45, rating A
  - K' 17.1, T 311.15 K, pH 7.07, pMg 3.15, rating A
  - K' 10.6, T 311.15 K, pH 7.07, pMg 4.33, rating A
  - K' 18, T 311.15 K, pH 7.07, pMg 3.03, rating A
  - K' 10, T 311.15 K, pH 7.07, pMg 4.33, rating A
  - K' 47.5, T 311.15 K, pH 7.07, pMg 2.16, rating A
  - K' 57.9, T 311.15 K, pH 7.07, pMg 1.91, rating A
  - K' 12.2, T 311.15 K, pH 7.07, pMg 3.64, rating A
  - K' 9.83, T 311.15 K, pH 7.07, rating A
  - K' 9.95, T 311.15 K, pH 7.45, pMg 4.33, rating A
  - K' 46.6, T 311.15 K, pH 7.45, pMg 2.16, rating A
  - K' 43.6, T 311.15 K, pH 7.07, pMg 2.35, rating A
  - K' 37.2, T 311.15 K, pH 7.07, pMg 2.44, rating A
isocitrate(aq) = citrate(aq)
  Krebs H.A.; Eggleston L.V.; Biochim. J.; 37 334 (1943). Method: polarimetry and manometry. Buffer: phosphate.
  - K' 14.4, T 298.15 K, pH 6.8, rating B
isocitrate(aq) = citrate(aq)
  69BLA Method: spectrophotometry.
  - K' 9.31, T 298.15 K, pH 7.5, I 0.1 M, rating A
  - K' 10.8, T 310.15 K, pH 7.5, I 0.1 M, rating A
  - K' 36.1, T 298.15 K, pH 7.5, pMg 2.7, I 0.1 M, rating A
  - K' 46.1, T 298.15 K, pH 7.5, pMg 2.52, I 0.1 M, rating A
  - K' 64.8, T 298.15 K, pH 7.5, pMg 2.15, I 0.1 M, rating A
  - K' 48.3, T 298.15 K, pH 7.5, pMg 2.7, I 0.044 M, rating A
  - K' 77.7, T 298.15 K, pH 7.5, pMg 2.1, I 0.044 M, rating A
  - K' 37.9, T 298.15 K, pH 7.5, pMg 2.7, I 0.07 M, rating A
  - K' 67.3, T 298.15 K, pH 7.5, pMg 2.1, I 0.07 M, rating A
  - K' 21.5, T 298.15 K, pH 7.5, pMg 3, I 0.15 M, rating A
  - K' 31.2, T 298.15 K, pH 7.5, pMg 2.7, I 0.15 M, rating A
  - K' 12.7, T 298.15 K, pH 7.5, I 0.15 M, rating A
  - K' 59.7, T 298.15 K, pH 7.5, pMg 2.1, I 0.15 M, rating A
  - K' 21.3, T 298.15 K, pH 7.5, pMg 3, I 0.1 M, rating A
  - K' 46.8, T 298.15 K, pH 7.5, pMg 2.4, I 0.15 M, rating A
  - K' 11.4, T 298.15 K, pH 7.5, I 0.044 M, rating A
  - K' 66.8, T 298.15 K, pH 7.5, pMg 2.4, I 0.044 M, rating A
  - K' 52.5, T 298.15 K, pH 7.5, pMg 2.4, I 0.1 M, rating A
  - K' 12.2, T 298.15 K, pH 7.5, I 0.1 M, rating A
  - K' 23.3, T 298.15 K, pH 7.5, pMg 3, I 0.07 M, rating A
  - K' 16.4, T 298.15 K, pH 7.5, pMg 3.3, I 0.07 M, rating A
  - K' 11.6, T 298.15 K, pH 7.5, I 0.07 M, rating A
  - K' 54.5, T 298.15 K, pH 7.5, pMg 2.4, I 0.07 M, rating A
  - K' 69, T 298.15 K, pH 7.5, pMg 2, I 0.1 M, rating A
  - K' 27.6, T 298.15 K, pH 7.5, pMg 3, I 0.044 M, rating A
  - K' 63.8, T 298.15 K, pH 7.5, pMg 2.22, I 0.07 M, rating A
isocitrate(aq) = citrate(aq)
  Krebs H.A.; Biochem. J.; 54 78 (1953). Method: polarimetry and manometry. Buffer: carbonate + bicarbonate.
  - K' 14.7, T 298.15 K, pH 7.4, rating A
citrate(aq) = cis-aconitate(aq) + H2O(l)
  Thomson J.F.; Nance S.L.; Bush K.J.; Szczepanik P.A.; Arch. Biochem. Biophys.; 117 65 (1966). Method: spectrophotometry. Buffer: Tris (0.033 mol dm-3) + HCl.
  - K' 0.046, T 298.15 K, pH 7.4, rating C
citrate(aq) = cis-aconitate(aq) + H2O(l)
  Krebs H.A.; Biochem. J.; 54 78 (1953). Method: polarimetry and manometry. Buffer: carbonate + bicarbonate.
  - K' 0.032, T 298.15 K, pH 7.4, rating A
citrate(aq) = cis-aconitate(aq) + H2O(l)
  Krebs H.A.; Eggleston L.V.; Biochim. J.; 37 334 (1943). Method: polarimetry and manometry. Buffer: phosphate.
  - K' 0.048, T 298.15 K, pH 6.8, rating B
isocitrate(aq) = cis-aconitate(aq) + H2O(l)
  Thomson J.F.; Nance S.L.; Bush K.J.; Szczepanik P.A.; Arch. Biochem. Biophys.; 117 65 (1966). Method: spectrophotometry. Buffer: Tris (0.033 mol dm-3) + HCl.
  - K' 0.55, T 298.15 K, pH 7.4, rating C
isocitrate(aq) = cis-aconitate(aq) + H2O(l)
  Krebs H.A.; Biochem. J.; 54 78 (1953). Method: polarimetry and manometry. Buffer: carbonate + bicarbonate.
  - K' 0.47, T 298.15 K, pH 7.4, rating A
isocitrate(aq) = cis-aconitate(aq) + H2O(l)
  Krebs H.A.; Eggleston L.V.; Biochim. J.; 37 334 (1943). Method: polarimetry. Buffer: phosphate.
  - K' 0.69, T 311.15 K, pH 7.4, rating B